Data on one enzyme class from the literature (BRENDA) (part 3 of 3)
Reaction: GDP-beta-L-fucose + N4-{N-acetyl-beta-D-glucosaminyl-(1->2)-alpha-D-mannosyl-(1->3)-[N-acetyl-beta-D-glucosaminyl-(1->2)-alpha-D-mannosyl-(1->6)]-beta-D-mannosyl-(1->4)-N-acetyl-beta-D-glucosaminyl-(1->4)-N-acetyl-beta-D-glucosaminyl}asparagine = GDP + N4-{N-acetyl-beta-D-glucosaminyl-(1->2)-alpha-D-mannosyl-(1->3)-[N-acetyl-beta-D-glucosaminyl-(1->2)-alpha-D-mannosyl-(1->6)]-beta-D-mannosyl-(1->4)-N-acetyl-beta-D-glucosaminyl-(1->4)-[alpha-L-fucosyl-(1->6)]-N-acetyl-beta-D-glucosaminyl}asparagine
Substrates and products in Spodoptera frugiperda: GDP-L-fucose + Man-alpha-(1-6)-[Man-alpha-(1-3)-]-beta-D-mannosyl-(1-4)-N-acetyl-beta-D-glucosaminyl-(1-4)-N-acetyl-beta-D-glucosaminyl-asparagine -> GDP + Man-alpha-(1-6)-[Man-alpha-(1-3)-]-beta-D-mannosyl-(1-4)-N-acetyl-beta-D-glucosaminyl-(1-4)-[alpha-L-fucosyl-(1-6)]-N-acetyl-beta-D-glucosaminyl-asparagine (dependent on terminal N-acetylglucosamine) [Altmann 1993]; GDP-L-fucose + Man-alpha-(1-6)-[Man-alpha-(1-3)-]-beta-D-mannosyl-(1-4)-N-acetyl-beta-D-glucosaminyl-(1-4)-N-acetyl-beta-D-glucosaminyl-asparagine -> GDP + Man-alpha-(1-6)-[Man-alpha-(1-3)-]-beta-D-mannosyl-(1-4)-N-acetyl-beta-D-glucosaminyl-(1-4)-[alpha-L-fucosyl-(1-6)]-N-acetyl-beta-D-glucosaminyl-asparagine (i.e. MM-peptide) [Altmann 1993]; GDP-L-fucose + N4-[N-acetyl-beta-D-glucosaminyl-(1-2)-alpha-D-mannosyl-(1-3)-[N-acetyl-beta-D-glucosaminyl-(1-2)-alpha-D-mannosyl-(1-6)]-beta-D-mannosyl-(1-4)-N-acetyl-beta-D-glucosaminyl-(1-4)-N-acetyl-beta-D-glucosaminyl]asparagine -> GDP + N4-[N-acetyl-beta-D-glucosaminyl-(1-2)-alpha-D-mannosyl-(1-3)-[N-acetyl-beta-D-glucosaminyl-(1-2)-alpha-D-mannosyl-(1-6)]-beta-D-mannosyl-(1-4)-N-acetyl-beta-D-glucosaminyl-(1-4)-[alpha-L-fucosyl-(1-6)]-N-acetyl-beta-D-glucosaminyl]asparagine (dependent on terminal N-acetylglucosamine of the alpha-1,3 arm) [Altmann 1993]; GDP-L-fucose + N4-[N-acetyl-beta-D-glucosaminyl-(1-2)-alpha-D-mannosyl-(1-3)-[N-acetyl-beta-D-glucosaminyl-(1-2)-alpha-D-mannosyl-(1-6)]-beta-D-mannosyl-(1-4)-N-acetyl-beta-D-glucosaminyl-(1-4)-N-acetyl-beta-D-glucosaminyl]asparagine -> GDP + N4-[N-acetyl-beta-D-glucosaminyl-(1-2)-alpha-D-mannosyl-(1-3)-[N-acetyl-beta-D-glucosaminyl-(1-2)-alpha-D-mannosyl-(1-6)]-beta-D-mannosyl-(1-4)-N-acetyl-beta-D-glucosaminyl-(1-4)-[alpha-L-fucosyl-(1-6)]-N-acetyl-beta-D-glucosaminyl]asparagine (i.e. GnGn-peptide) [Altmann 1993]; GDP-L-fucose + N4-[N-acetyl-beta-D-glucosaminyl-(1-2)-alpha-D-mannosyl-(1-3)-[N-acetyl-beta-D-glucosaminyl-(1-2)-alpha-D-mannosyl-(1-6)]-beta-D-mannosyl-(1-4)-N-acetyl-beta-D-glucosaminyl-(1-4)-N-acetyl-beta-D-glucosaminyl]asparagine -> GDP + N4-[N-acetyl-beta-D-glucosaminyl-(1-2)-alpha-D-mannosyl-(1-3)-[N-acetyl-beta-D-glucosaminyl-(1-2)-alpha-D-mannosyl-(1-6)]-beta-D-mannosyl-(1-4)-N-acetyl-beta-D-glucosaminyl-(1-4)-[alpha-L-fucosyl-(1-6)]-N-acetyl-beta-D-glucosaminyl]asparagine (best acceptor substrate) [Altmann 1993]; GDP-beta-L-fucose + asialo-agalacto apotransferrin -> ? [Juliant 2014]
Specific activity in Spodoptera frugiperda: 0.000063 µmol/min/mg (Sf21-cells) [Altmann 1993]; 0.000083 µmol/min/mg (Sf9-cells) [Altmann 1993]
Source tissue in Spodoptera frugiperda: SF-9 cell [Juliant 2014]
Purification in Spodoptera frugiperda: anti-FLAG M2 affinity gel chromatography [Juliant 2014]
Natural substrates and products in Gallus gallus: GDP-L-fucose + N4-[N-acetyl-beta-D-glucosaminyl-(1-2)-alpha-D-mannosyl-(1-3)-[N-acetyl-beta-D-glucosaminyl-(1-2)-alpha-D-mannosyl-(1-6)]-beta-D-mannosyl-(1-4)-N-acetyl-beta-D-glucosaminyl-(1-4)-N-acetyl-beta-D-glucosaminy]asparagine -> GDP + N4-[N-acetyl-beta-D-glucosaminyl-(1-2)-alpha-D-mannosyl-(1-3)-[N-acetyl-beta-D-glucosaminyl-(1-2)-alpha-D-mannosyl-(1-6)]-beta-D-mannosyl-(1-4)-N-acetyl-beta-D-glucosaminyl-(1-4)-[alpha-L-fucosyl-(1-6)]-N-acetyl-beta-D-glucosaminyl]asparagine (i.e. GnGn-peptide) [Struppe 2000]
Substrates and products in Gallus gallus: GDP-L-fucose + N4-[N-acetyl-beta-D-glucosaminyl-(1-2)-alpha-D-mannosyl-(1-3)-[N-acetyl-beta-D-glucosaminyl-(1-2)-alpha-D-mannosyl-(1-6)]-beta-D-mannosyl-(1-4)-N-acetyl-beta-D-glucosaminyl-(1-4)-N-acetyl-beta-D-glucosaminyl]asparagine -> GDP + N4-[N-acetyl-beta-D-glucosaminyl-(1-2)-alpha-D-mannosyl-(1-3)-[N-acetyl-beta-D-glucosaminyl-(1-2)-alpha-D-mannosyl-(1-6)]-beta-D-mannosyl-(1-4)-N-acetyl-beta-D-glucosaminyl-(1-4)-[alpha-L-fucosyl-(1-6)]-N-acetyl-beta-D-glucosaminyl]asparagine (i.e. GnGn-peptide) [Struppe 2000]
Inhibitors (-) in Gallus gallus: N-ethylmaleimide (slight inhibition) [Struppe 2000]
Source tissue in Gallus gallus: brain [Struppe 2000]; heart [Struppe 2000]; liver [Struppe 2000]; lung [Struppe 2000]
pH optimum in Gallus gallus: overview: tissue specific pH-optima [Struppe 2000]
pH stability in Gallus gallus: 4-9 [Struppe 2000]
Storage in Gallus gallus: -20°C to 37°C: 24 h, no loss of activity [Struppe 2000]
Organic solvents in Gallus gallus: acetonitrile (10%, stable) [Struppe 2000]; Methanol (10%, stable) [Struppe 2000]
Purification in Gallus gallus: partially from several organs [Struppe 2000]
Natural substrates and products in Mus musculus: GDP-beta-L-fucose + N4-[N-acetyl-beta-D-glucosaminyl-(1->2)-alpha-D-mannosyl-(1->3)-[N-acetyl-beta-D-glucosaminyl-(1->2)-alpha-D-mannosyl-(1->6)]-beta-D-mannosyl-(1->4)-N-acetyl-beta-D-glucosaminyl-(1->4)-N-acetyl-beta-D-glucosaminyl]asparagine -> GDP + N4-[N-acetyl-beta-D-glucosaminyl-(1->2)-alpha-D-mannosyl-(1->3)-[N-acetyl-beta-D-glucosaminyl-(1->2)-alpha-D-mannosyl-(1->6)]-beta-D-mannosyl-(1->4)-N-acetyl-beta-D-glucosaminyl-(1->4)-[alpha-L-fucosyl-(1->6)]-N-acetyl-beta-D-glucosaminyl]asparagine [Sasaki 2013]
Substrates and products in Mus musculus: GDP-L-Fuc + asparagine-linked N-acetyl-beta-D-glucosamine of asialo-agalacto-bi-antennary N-glycan -> L-fucose alpha-1,6-bound to asparagine-linked N-acetyl-beta-D-glucosamine of asialo-agalacto-bi-antennary N-glycan + GDP [Ohashi 2017]; GDP-L-Gal + asparagine-linked N-acetyl-beta-D-glucosamine of asialo-agalacto-bi-antennary N-glycan -> L-galactose bound to asparagine-linked N-acetyl-beta-D-glucosamine of asialo-agalacto-bi-antennary N-glycan + GDP [Ohashi 2017]
KM in Mus musculus: 0.117 mM for GDP-L-Fuc (pH 7.5, 37°C) [Ohashi 2017]; 0.229 mM for GDP-L-Gal (pH 7.5, 37°C) [Ohashi 2017]
Function in Mus musculus: physiological function (enzyme overexpression inhibits hemoglobin production in erythroleukemia cells) [Sasaki 2013]
Expression in Mus musculus: up-regulated (enzyme expression is positively regulated by c-Myc and c-Myb) [Sasaki 2013]
Source tissue in Mus musculus: erythroleukemia cell [Sasaki 2013]
Variants in Mus musculus: D368A/K369A/V370A/G371A/T372A (inactive mutant of the flexible loop) [Sasaki 2013]; R365A/R366A (inactive mutant of the donor substrate-binding domain) [Sasaki 2013]
Cloning in Mus musculus: expression in Sf9 cell [Ohashi 2017]
Variants in Lacticaseibacillus casei: D200A (mutation at the nucleophilic residue, does not provide a typical glycosynthase activity) [Li 2017]; E274A (mutation at the general acid/base residue, mutant acts as efficient glycoligase able to fucosylate a wide variety of complex N-glycopeptides and intact glycoproteins) [Li 2017]; E274G (mutation at the general acid/base residue, mutant acts as efficient glycoligase able to fucosylate a wide variety of complex N-glycopeptides and intact glycoproteins) [Li 2017]; E274S (mutation at the general acid/base residue, mutant acts as efficient glycoligase able to fucosylate a wide variety of complex N-glycopeptides and intact glycoproteins) [Li 2017]
Application in Lacticaseibacillus casei: synthesis (mutants of the general acid/base residue E274, including E274A, E274S, and E274G, act as efficient glycoligases able to fucosylate a wide variety of complex N-glycopeptides and intact glycoproteins by using alpha-fucosyl fluoride as a simple donor substrate. The alpha-1,6-fucosidase mutants can introduce an alpha1,6-fucose moiety specifically at the Asn-linked GlcNAc moiety to GlcNAc-peptide, and also to high-mannose and complex type N-glycans in the context of N-glycopeptides, N-glycoproteins, and intact antibodies) [Li 2017]
Substrates and products in Mamestra brassicae: GDP-L-fucose + Man-alpha-(1-6)-[Man-alpha-(1-3)-]-beta-D-mannosyl-(1-4)-N-acetyl-beta-D-glucosaminyl-(1-4)-N-acetyl-beta-D-glucosaminyl-asparagine -> GDP + Man-alpha-(1-6)-[Man-alpha-(1-3)-]-beta-D-mannosyl-(1-4)-N-acetyl-beta-D-glucosaminyl-(1-4)-[alpha-L-fucosyl-(1-6)]-N-acetyl-beta-D-glucosaminyl-asparagine (dependent on terminal N-acetylglucosamine) [Altmann 1993]; GDP-L-fucose + Man-alpha-(1-6)-[Man-alpha-(1-3)-]-beta-D-mannosyl-(1-4)-N-acetyl-beta-D-glucosaminyl-(1-4)-N-acetyl-beta-D-glucosaminyl-asparagine -> GDP + Man-alpha-(1-6)-[Man-alpha-(1-3)-]-beta-D-mannosyl-(1-4)-N-acetyl-beta-D-glucosaminyl-(1-4)-[alpha-L-fucosyl-(1-6)]-N-acetyl-beta-D-glucosaminyl-asparagine (i.e. MM-peptide) [Altmann 1993]; GDP-L-fucose + N4-[N-acetyl-beta-D-glucosaminyl-(1-2)-alpha-D-mannosyl-(1-3)-[N-acetyl-beta-D-glucosaminyl-(1-2)-alpha-D-mannosyl-(1-6)]-beta-D-mannosyl-(1-4)-N-acetyl-beta-D-glucosaminyl-(1-4)-N-acetyl-beta-D-glucosaminyl]asparagine -> GDP + N4-[N-acetyl-beta-D-glucosaminyl-(1-2)-alpha-D-mannosyl-(1-3)-[N-acetyl-beta-D-glucosaminyl-(1-2)-alpha-D-mannosyl-(1-6)]-beta-D-mannosyl-(1-4)-N-acetyl-beta-D-glucosaminyl-(1-4)-[alpha-L-fucosyl-(1-6)]-N-acetyl-beta-D-glucosaminyl]asparagine (dependent on terminal N-acetylglucosamine of the alpha-1,3 arm) [Altmann 1993]; GDP-L-fucose + N4-[N-acetyl-beta-D-glucosaminyl-(1-2)-alpha-D-mannosyl-(1-3)-[N-acetyl-beta-D-glucosaminyl-(1-2)-alpha-D-mannosyl-(1-6)]-beta-D-mannosyl-(1-4)-N-acetyl-beta-D-glucosaminyl-(1-4)-N-acetyl-beta-D-glucosaminyl]asparagine -> GDP + N4-[N-acetyl-beta-D-glucosaminyl-(1-2)-alpha-D-mannosyl-(1-3)-[N-acetyl-beta-D-glucosaminyl-(1-2)-alpha-D-mannosyl-(1-6)]-beta-D-mannosyl-(1-4)-N-acetyl-beta-D-glucosaminyl-(1-4)-[alpha-L-fucosyl-(1-6)]-N-acetyl-beta-D-glucosaminyl]asparagine (i.e. GnGn-peptide) [Altmann 1993]; GDP-L-fucose + N4-[N-acetyl-beta-D-glucosaminyl-(1-2)-alpha-D-mannosyl-(1-3)-[N-acetyl-beta-D-glucosaminyl-(1-2)-alpha-D-mannosyl-(1-6)]-beta-D-mannosyl-(1-4)-N-acetyl-beta-D-glucosaminyl-(1-4)-N-acetyl-beta-D-glucosaminyl]asparagine -> GDP + N4-[N-acetyl-beta-D-glucosaminyl-(1-2)-alpha-D-mannosyl-(1-3)-[N-acetyl-beta-D-glucosaminyl-(1-2)-alpha-D-mannosyl-(1-6)]-beta-D-mannosyl-(1-4)-N-acetyl-beta-D-glucosaminyl-(1-4)-[alpha-L-fucosyl-(1-6)]-N-acetyl-beta-D-glucosaminyl]asparagine (best acceptor substrate) [Altmann 1993]
Specific activity in Mamestra brassicae: 0.000187 µmol/min/mg [Altmann 1993]
Natural substrates and products in Bradyrhizobium sp.: GDP-L-fucose + N4-[N-acetyl-beta-D-glucosaminyl-(1-2)-alpha-D-mannosyl-(1-3)-[N-acetyl-beta-D-glucosaminyl-(1-2)-alpha-D-mannosyl-(1-6)]-beta-D-mannosyl-(1-4)-N-acetyl-beta-D-glucosaminyl-(1-4)-N-acetyl-beta-D-glucosaminyl]asparagine => GDP + N4-[N-acetyl-beta-D-glucosaminyl-(1-2)-alpha-D-mannosyl-(1-3)-[N-acetyl-beta-D-glucosaminyl-(1-2)-alpha-D-mannosyl-(1-6)]-beta-D-mannosyl-(1-4)-N-acetyl-beta-D-glucosaminyl-(1-4)-[alpha-L-fucosyl-(1-6)]-N-acetyl-beta-D-glucosaminyl]asparagine [Brzezinski 2012]
Crystal structure in Bradyrhizobium sp.: in complex with GDP and GDP-fucose, using 350 mM potassium sodium tartrate, 100 mM MES pH 6.5 and 50 mM MgCl2 [Brzezinski 2012]

Substrates and products in Mamestra brassicae IZD-Mb-0503 / Bombyx mori Bm-N: GDP-L-fucose + Man-alpha-(1-6)-[Man-alpha-(1-3)-]-beta-D-mannosyl-(1-4)-N-acetyl-beta-D-glucosaminyl-(1-4)-N-acetyl-beta-D-glucosaminyl-asparagine -> GDP + Man-alpha-(1-6)-[Man-alpha-(1-3)-]-beta-D-mannosyl-(1-4)-N-acetyl-beta-D-glucosaminyl-(1-4)-[alpha-L-fucosyl-(1-6)]-N-acetyl-beta-D-glucosaminyl-asparagine (dependent on terminal N-acetylglucosamine) [Altmann 1993]; GDP-L-fucose + Man-alpha-(1-6)-[Man-alpha-(1-3)-]-beta-D-mannosyl-(1-4)-N-acetyl-beta-D-glucosaminyl-(1-4)-N-acetyl-beta-D-glucosaminyl-asparagine -> GDP + Man-alpha-(1-6)-[Man-alpha-(1-3)-]-beta-D-mannosyl-(1-4)-N-acetyl-beta-D-glucosaminyl-(1-4)-[alpha-L-fucosyl-(1-6)]-N-acetyl-beta-D-glucosaminyl-asparagine (i.e. MM-peptide) [Altmann 1993]; GDP-L-fucose + N4-[N-acetyl-beta-D-glucosaminyl-(1-2)-alpha-D-mannosyl-(1-3)-[N-acetyl-beta-D-glucosaminyl-(1-2)-alpha-D-mannosyl-(1-6)]-beta-D-mannosyl-(1-4)-N-acetyl-beta-D-glucosaminyl-(1-4)-N-acetyl-beta-D-glucosaminyl]asparagine -> GDP + N4-[N-acetyl-beta-D-glucosaminyl-(1-2)-alpha-D-mannosyl-(1-3)-[N-acetyl-beta-D-glucosaminyl-(1-2)-alpha-D-mannosyl-(1-6)]-beta-D-mannosyl-(1-4)-N-acetyl-beta-D-glucosaminyl-(1-4)-[alpha-L-fucosyl-(1-6)]-N-acetyl-beta-D-glucosaminyl]asparagine (dependent on terminal N-acetylglucosamine of the alpha-1,3 arm) [Altmann 1993]; GDP-L-fucose + N4-[N-acetyl-beta-D-glucosaminyl-(1-2)-alpha-D-mannosyl-(1-3)-[N-acetyl-beta-D-glucosaminyl-(1-2)-alpha-D-mannosyl-(1-6)]-beta-D-mannosyl-(1-4)-N-acetyl-beta-D-glucosaminyl-(1-4)-N-acetyl-beta-D-glucosaminyl]asparagine -> GDP + N4-[N-acetyl-beta-D-glucosaminyl-(1-2)-alpha-D-mannosyl-(1-3)-[N-acetyl-beta-D-glucosaminyl-(1-2)-alpha-D-mannosyl-(1-6)]-beta-D-mannosyl-(1-4)-N-acetyl-beta-D-glucosaminyl-(1-4)-[alpha-L-fucosyl-(1-6)]-N-acetyl-beta-D-glucosaminyl]asparagine (i.e. GnGn-peptide) [Altmann 1993]; GDP-L-fucose + N4-[N-acetyl-beta-D-glucosaminyl-(1-2)-alpha-D-mannosyl-(1-3)-[N-acetyl-beta-D-glucosaminyl-(1-2)-alpha-D-mannosyl-(1-6)]-beta-D-mannosyl-(1-4)-N-acetyl-beta-D-glucosaminyl-(1-4)-N-acetyl-beta-D-glucosaminyl]asparagine -> GDP + N4-[N-acetyl-beta-D-glucosaminyl-(1-2)-alpha-D-mannosyl-(1-3)-[N-acetyl-beta-D-glucosaminyl-(1-2)-alpha-D-mannosyl-(1-6)]-beta-D-mannosyl-(1-4)-N-acetyl-beta-D-glucosaminyl-(1-4)-[alpha-L-fucosyl-(1-6)]-N-acetyl-beta-D-glucosaminyl]asparagine (best acceptor substrate) [Altmann 1993]
Reaction and mechanism in Azorhizobium caulinodans: GDP-beta-L-fucose + N4-[beta-D-GlcNAc-(1->2)-alpha-D-Man-(1->3)-[beta-D-GlcNAc-(1->2)-alpha-D-Man-(1->6)]-beta-D-Man-(1->4)-beta-D-GlcNAc-(1->4)-beta-D-GlcNAc]-L-asparaginyl-[protein] = GDP + N4-[beta-D-GlcNAc-(1->2)-alpha-D-Man-(1->3)-[beta-D-GlcNAc-(1->2)-alpha-D-Man-(1->6)]-beta-D-Man-(1->4)-beta-D-GlcNAc-(1->4)-[alpha-L-Fuc-(1->6)]-beta-D-GlcNAc]-L-asparaginyl-[protein] (alpha-2- and alpha-6-fucosyltransferases, from eukaryotic and prokaryotic origin, are grouped into a superfamily due to structural features and consensus peptide motifs in the catalytic domain) [Breton 1998]
Molecular weight in Azorhizobium caulinodans: amino acid sequence alignment and comparison of conserved regions, consensus peptide motif [Breton 1998]; hydrophobic cluster analysis, peptide motif regions [Breton 1998]
Reaction and mechanism in Bradyrhizobium japonicum: GDP-beta-L-fucose + N4-[beta-D-GlcNAc-(1->2)-alpha-D-Man-(1->3)-[beta-D-GlcNAc-(1->2)-alpha-D-Man-(1->6)]-beta-D-Man-(1->4)-beta-D-GlcNAc-(1->4)-beta-D-GlcNAc]-L-asparaginyl-[protein] = GDP + N4-[beta-D-GlcNAc-(1->2)-alpha-D-Man-(1->3)-[beta-D-GlcNAc-(1->2)-alpha-D-Man-(1->6)]-beta-D-Man-(1->4)-beta-D-GlcNAc-(1->4)-[alpha-L-Fuc-(1->6)]-beta-D-GlcNAc]-L-asparaginyl-[protein] (alpha-2- and alpha-6-fucosyltransferases, from eukaryotic and prokaryotic origin, are grouped into a superfamily due to structural features and consensus peptide motifs in the catalytic domain) [Breton 1998]
Molecular weight in Bradyrhizobium japonicum: amino acid sequence alignment and comparison of conserved regions, consensus peptide motif [Breton 1998]; hydrophobic cluster analysis, peptide motif regions [Breton 1998]
Crystal structure in Bradyrhizobium sp. WM9: NodZ protein is crystallized in the presence of phosphate ions in two crystal forms. The enzyme is arranged into two domains of nearly equal size. Although NodZ falls in one broad class (GT-B) with other two-domain glycosyltransferases, the topology of its domains deviates from the canonical Rossmann fold, with particularly high distortions in the N-terminal domain [Brzezinski 2007]
Cloning in Bradyrhizobium sp. WM9: expressed in Escherichia coli [Brzezinski 2007]

Enzyme: EC 2.4.1.68: glycoprotein 6-alpha-L-fucosyltransferase.
Protein in Spodoptera frugiperda: Sf9 and Sf21 cells [Altmann 1993]; studied in [Juliant 2014]
Names used in Spodoptera frugiperda: alpha1,6-fucosyltransferase [Juliant 2014]; FUT8 [Juliant 2014]
Protein in Gallus gallus: studied in [Struppe 2000]
Protein in Mus musculus: Fut8 (Q9WTS2) [Sasaki 2013, Ohashi 2017]
Names used in Mus musculus: alpha1,6-fucosyltransferase [Sasaki 2013]; FUT8 [Sasaki 2013]
Protein in Lacticaseibacillus casei: studied in [Li 2017]
Names used in Lacticaseibacillus casei: alfC [Li 2017]; BN194_28780 [Li 2017]
Protein in Mamestra brassicae: IZD-Mb-0503 cells [Altmann 1993]
Protein in Bradyrhizobium sp.: nodZ (Q9AQ17) [Brzezinski 2012]
Names used in Bradyrhizobium sp.: alpha1,6-fucosyltransferase [Brzezinski 2012]; alpha1,6-FucT [Brzezinski 2012]; NodZ [Brzezinski 2012]
Protein in Azorhizobium caulinodans: nodZ (Q43966) (gene nodZ) [Breton 1998]
Protein in Bradyrhizobium japonicum: nodZ (Q45271) (gene nodZ) [Breton 1998]
Protein in Bradyrhizobium sp. WM9: nodZ (Q9AQ17) [Brzezinski 2007]
Names used in Bradyrhizobium sp. WM9: NodZ fucosyltransferase [Brzezinski 2007]
Protein in Lacticaseibacillus casei W56: studied in [Li 2017]

References:
[Altmann 1993] Altmann, F.; Kornfeld, G.; Dalik, T.; Staudacher, E.; Glossl, J. Processing of asparagine-linked oligosaccharides in insect cells. N-acetylglucosaminyltransferase I and II activities in cultured lepidopteran cells (1993), Glycobiology, 3, 619-625.
[Struppe 2000] Struppe, E.; Staudacher, E. Occurrence of GDP-L-fucose:beta-N-acetylglucosamine (Fuc to Asn-linked GlcNAc) alpha1,6-fucosyltransferases in porcine, sheep, bovine, rabbit and chicken tissues (2000), Biochim. Biophys. Acta, 1475, 360-368.
[Breton 1998] Breton, C.; Oriol, R.; Imberty, A. Conserved structural features in eukaryotic and prokaryotic fucosyltransferases (1998), Glycobiology, 8, 87-94.
[Brzezinski 2007] Brzezinski, K.; Stepkowski, T.; Panjikar, S.; Bujacz, G.; Jaskolski, M. High-resolution structure of NodZ fucosyltransferase involved in the biosynthesis of the nodulation factor (2007), Acta Biochim. Pol., 54, 537-549.
[Brzezinski 2012] Brzezinski, K.; Dauter, Z.; Jaskolski, M. Structures of NodZ alpha1,6-fucosyltransferase in complex with GDP and GDP-fucose (2012), Acta Crystallogr. Sect. D, 68, 160-168.
[Sasaki 2013] Sasaki, H.; Toda, T.; Furukawa, T.; Mawatari, Y.; Takaesu, R.; Shimizu, M.; Wada, R.; Kato, D.; Utsugi, T.; Ohtsu, M.; Murakami, Y. alpha-1,6-Fucosyltransferase (FUT8) inhibits hemoglobin production during differentiation of murine and K562 human erythroleukemia cells (2013), J. Biol. Chem., 288, 16839-16847.
[Juliant 2014] Juliant, S.; Harduin-Lepers, A.; Monjaret, F.; Catieau, B.; Violet, M.L.; Cerutti, P.; Ozil, A.; Duonor-Cerutti, M. The alpha1,6-fucosyltransferase gene (fut8) from the Sf9 lepidopteran insect cell line: Insights into fut8 evolution (2014), PLoS ONE, 9, e110422.
[Ohashi 2017] Ohashi, H.; Ohashi, T.; Kajiura, H.; Misaki, R.; Kitamura, S.; Fujiyama, K. Fucosyltransferases produce N-glycans containing core l-galactose (2017), Biochem. Biophys. Res. Commun., 483, 658-663 .
[Li 2017] Li, C.; Zhu, S.; Ma, C.; Wang, L.X. Designer alpha1,6-fucosidase mutants enable direct core fucosylation of intact N-glycopeptides and N-glycoproteins (2017), J. Am. Chem. Soc., 139, 15074-15087 .